PKN3
Organism: Homo sapiens
Identifier: Q6P5Z2
Protein name: Serine/threonine-protein kinase N3

Regulation collected from pathway and interaction resources:
PKN3 (Serine/threonine-protein kinase N3) acts on PKN3 [HPRD, HPRD-phos, iPTMnet; PMID 17192257, 18669648, 18691976, 19651622]
BCAR1 (Breast cancer anti-estrogen resistance protein 1) activates PKN3 [SIGNOR; PMID 30422386]
Signalling regulators without a cited paper, each activates PKN3: PDK1, PDPK1, PDPK2P [KEGG]
Phosphorylation at Ser544 by PKN3 [HPRD, KEA, PhosphoSite, phosphoELM; PMID 17192257, 18669648, 18691976, 19651622]
Phosphorylation at Thr550 by PKN3 [HPRD, KEA, PhosphoSite, phosphoELM; PMID 17192257]
Binding partners, no direction known: KRT31 [HINT, HuRI, IntAct; PMID 33961781, 32296183]

Intercellular roles and location: intracellular, receptor